EC 4.1.1.85: 3-dehydro-L-gulonate-6-phosphate decarboxylase

Reaction catalysed:
- 3-dehydro-L-gulonate 6-phosphate + H(+) = L-xylulose 5-phosphate + CO2
Other names: 3-dehydro-L-gulonate-6-phosphate carboxy-lyase; 3-keto-L-gulonate 6-phosphate decarboxylase; KGPDC
Comments:
- Along with EC 5.1.3.22, this enzyme is involved in a pathway for the utilization of L-ascorbate by Escherichia coli.
Class: Lyases (EC 4.-.-.-) > Carbon-carbon lyases (EC 4.1.-.-) > Carboxy-lyases (EC 4.1.1.-)
Rhea reactions: 3-dehydro-L-gulonate 6-phosphate + H(+) = L-xylulose 5-phosphate + CO2 (RHEA:14353)
Cofactors recorded on its proteins: Mg(2+) (42)
Pathways recorded on its proteins:
- Cofactor degradation; L-ascorbate degradation; D-xylulose 5-phosphate from L-ascorbate (40)

Swiss-Prot proteins (42 in 41 organisms):
- Escherichia coli (strain 55989 / EAEC): ulaD (B7LCQ5)
- Escherichia coli (strain ATCC 8739 / DSM 1576 / NBRC 3972 / NCIMB 8545 / WDCM 00012 / Crooks): ulaD (B1IT10)
- Escherichia coli (strain K12 / DH10B): ulaD (B1XDU7)
- Escherichia coli (strain K12 / MC4100 / BW2952): ulaD (C4ZR73)
- Escherichia coli (strain K12): sgbH (P37678), ulaD (P39304)
- Escherichia coli (strain SE11): ulaD (B6I2A1)
- Escherichia coli (strain SMS-3-5 / SECEC): ulaD (B1LQL6)
- Escherichia coli O127:H6 (strain E2348/69 / EPEC): ulaD (B7UQK5)
- Escherichia coli O139:H28 (strain E24377A / ETEC): ulaD (A7ZV66)
- Escherichia coli O157:H7: ulaD (Q8XDI7)
- Escherichia coli O157:H7 (strain EC4115 / EHEC): ulaD (B5Z2K2)
- Escherichia coli O17:K52:H18 (strain UMN026 / ExPEC): ulaD (B7NGD0)
- Escherichia coli O45:K1 (strain S88 / ExPEC): ulaD (B7MLK1)
- Escherichia coli O6:H1 (strain CFT073 / ATCC 700928 / UPEC): ulaD (Q8FAI9)
- Escherichia coli O6:K15:H31 (strain 536 / UPEC): ulaD (Q0T9J7)
- Escherichia coli O7:K1 (strain IAI39 / ExPEC): ulaD (B7NTQ2)
- Escherichia coli O8 (strain IAI1): ulaD (B7M8V6)
- Escherichia coli O81 (strain ED1a): ulaD (B7MT10)
- Escherichia coli O9:H4 (strain HS): ulaD (A8A7U2)
- Escherichia fergusonii (strain ATCC 35469 / DSM 13698 / CCUG 18766 / IAM 14443 / JCM 21226 / LMG 7866 / NBRC 102419 / NCTC 12128 / CDC 0568-73): ulaD (B7LLX8)
- Haemophilus influenzae (strain ATCC 51907 / DSM 11121 / KW20 / Rd): sgbH (P44988)
- Mycoplasmoides pneumoniae (strain ATCC 29342 / M129 / Subtype 1) (Mycoplasma pneumoniae): ulaD (P75293)
- Salmonella agona (strain SL483): ulaD (B5F3B2)
- Salmonella choleraesuis (strain SC-B67): ulaD (Q57GJ6)
- Salmonella dublin (strain CT_02021853): ulaD (B5FS97)
- Salmonella enteritidis PT4 (strain P125109): ulaD (B5R0R3)
- Salmonella gallinarum (strain 287/91 / NCTC 13346): ulaD (B5R9E3)
- Salmonella heidelberg (strain SL476): ulaD (B4TFD0)
- Salmonella newport (strain SL254): ulaD (B4T3E7)
- Salmonella paratyphi A (strain AKU_12601): ulaD (B5BKK4)
- Salmonella paratyphi A (strain ATCC 9150 / SARB42): ulaD (Q5PJ63)
- Salmonella paratyphi B (strain ATCC BAA-1250 / SPB7): ulaD (A9N512)
- Salmonella schwarzengrund (strain CVM19633): ulaD (B4TT28)
- Salmonella typhi: ulaD (Q8Z169)
- Salmonella typhimurium (strain LT2 / SGSC1412 / ATCC 700720): ulaD (Q8ZK87)
- Shigella boydii serotype 18 (strain CDC 3083-94 / BS512): ulaD (B2TY68)
- Shigella boydii serotype 4 (strain Sb227): ulaD (Q31TC7)
- Shigella dysenteriae serotype 1 (strain Sd197): ulaD (Q328K1)
- Shigella flexneri: ulaD (Q83P27)
- Shigella flexneri serotype 5b (strain 8401): ulaD (Q0SX89)
- Shigella sonnei (strain Ss046): ulaD (Q3YUF2)
